Pyruvate metabolism (SABIO-RK pathway) (part 1 of 2)
Class: Carbohydrate Metabolism

1. NAD+ + H2O + D-Lactaldehyde <-> NADH + H+ + D-Lactate
   aldehyde dehydrogenase (NAD+) (EC 1.2.1.3): Capra hircus
   inhibitors (-): Glyceraldehyde 3-phosphate; Methylglyoxal
2. NAD+ + D-Lactaldehyde <-> NADH + H+ + Methylglyoxal
3. NAD+ + Reduced glutathione + D-Lactaldehyde <-> NADH + H+ + (R)-S-Lactoylglutathione
4. CO2 + 2-(alpha-Hydroxyethyl)thiamine diphosphate <-> Pyruvate + Thiamine diphosphate
   pyruvate dehydrogenase (acetyl-transferring) (EC 1.2.4.1): Escherichia coli aceE (P0AFG8); Geobacillus stearothermophilus pdhA (P21873), pdhB (P21874); Homo sapiens PDHA1 (P08559), PDHB (P11177); Rattus norvegicus PDHB (P11177), Pdha2 (Q06437)
5. Phosphoenolpyruvate + CO2 + XDP <-> XTP + Oxaloacetate
   phosphoenolpyruvate carboxykinase (GTP) (EC 4.1.1.32): Cavia porcellus
6. Phosphoenolpyruvate + XDP <-> Pyruvate + XTP
   pyruvate kinase (EC 2.7.1.40): Oryctolagus cuniculus PKM (P11974)
7. H+ + NADPH + Succinate semialdehyde <-> NADP+ + 4-Hydroxybutanoate
   alcohol dehydrogenase (NADP+) (EC 1.1.1.2): Homo sapiens AKR1A1 (P14550); Sus scrofa
   With NAD(+) or NADP(+) as acceptor (EC 1.1.1): Homo sapiens AKR7A2 (O43488); Rattus norvegicus Akr7a3 (P38918), Akr7a2 (Q8CG45)
   Succinic semialdehyde reductase (EC 1.1.1.n11): Arabidopsis thaliana GLYR2 (F4I907); Homo sapiens AKR7A2 (O43488); Metallosphaera sedula; Mus musculus Akr7a2 (Q8CG76); Rattus norvegicus Akr7a3 (P38918)
   Oxidoreductases (EC 1): Rattus norvegicus Akr7a3 (P38918)
   inhibitors (-): 4-Hydroxybenzaldehyde; Citrate; N-Formylglycine; Succinate; Tartrate
8. 2 Ferricytochrome c + D-Lactate <-> Pyruvate + 2 Ferrocytochrome c
9. L-Lactate + 2 Ferricytochrome c <-> Pyruvate + 2 Ferrocytochrome c
   L-lactate dehydrogenase (cytochrome) (EC 1.1.2.3): Saccharomyces cerevisiae CYB2 (P00175)
10. Pyruvate + H2O + Ferricytochrome b1 <-> CO2 + Acetate + Ferrocytochrome b1
11. Phosphoenolpyruvate + Inosine-1-oxide 5'-diphosphate <-> Pyruvate + Inosine-1-oxide 5'-triphosphate
   pyruvate kinase (EC 2.7.1.40): Oryctolagus cuniculus PKM (P11974)
12. NAD+ + L-Malate <-> NADH + H+ + Oxaloacetate
   malate dehydrogenase (EC 1.1.1.37): Aquaspirillum arcticum mdh (Q9ZF99); Bos taurus MDH2 (Q32LG3); Comamonas testosteroni; Corynebacterium glutamicum mdh (Q8NN33); Cryptococcus neoformans; Echinococcus granulosus; Escherichia coli mdh (P61889); Helicobacter pylori; Homo sapiens MDH1 (P40925); Methanocaldococcus jannaschii comC (Q58820), mdh (Q60176); Methanospirillum hungatei Mhun_1155 (Q2FPC3); Methanothermobacter thermautotrophicus; Methanothermus fervidus mdh (P16142); Mycobacterium bovis mdh (A1KI28); Mycobacterium tuberculosis mdh (P9WK13); Pisum sativum; Plasmodium falciparum Q6VVP7; Saccharomyces cerevisiae MDH2 (P22133); Schistosoma mansoni P37227; Sphyraena idiastes cMDH-S (Q90YZ9); Spinacia oleracea; Sus scrofa MDH2 (P00346), MDH1 (P11708); Talaromyces emersonii mdh1 (Q8TG27), mdh1 (Q8X1C8); Thermosulfidibacter takaii mdh (A0A0S3QTC6); Thermus thermophilus mdh (P10584); Triticum aestivum Q6XEB8; Zea mays
   malate dehydrogenase (NADP+) (EC 1.1.1.82): Escherichia coli; Zea mays P15719
   malate dehydrogenase [NAD(P)+] (EC 1.1.1.299): Methanothermobacter thermautotrophicus mdh (D9PVI7)
   L-lactate dehydrogenase (EC 1.1.1.27): Geobacillus stearothermophilus; Homo sapiens
   inhibitors (-): 2-Oxoglutarate; ADP; Gossypol; Heparin; Hycanthone; Malate
13. NADP+ + L-Malate <-> Pyruvate + H+ + NADPH + CO2
   malate dehydrogenase (oxaloacetate-decarboxylating) (NADP+) (EC 1.1.1.40): Amaranthus retroflexus; Amaranthus tricolor; Anas platyrhynchos ME1 (P28227); Arabidopsis thaliana NADP-ME1 (O82191), NADP-ME4 (Q9CA83), NADP-ME2 (Q9LYG3), NADP-ME3 (Q9XGZ0); Columba livia ME1 (P40927); Digitaria sanguinalis; Eleusine indica; Escherichia coli maeB (P76558); Homo sapiens ME2 (P23368), ME1 (P48163), ME3 (Q16798); Miscanthus sinensis; Nicotiana tabacum; Oryza sativa ME6 (P43279); Portulaca oleracea; Rattus norvegicus Me2 (D3ZJH9); Ricinus communis; Saccharum officinarum; Sedum spectabile; Setaria viridis; Sorghum bicolor; Sulfolobus solfataricus; Zea mays MOD1 (P16243)
   malate dehydrogenase (oxaloacetate-decarboxylating) (EC 1.1.1.38): Escherichia coli maeA (P26616); Homo sapiens ME2 (P23368)
   malate dehydrogenase (decarboxylating) (EC 1.1.1.39): Homo sapiens; Lipomyces starkeyi; Solanum tuberosum P37221, P37225
   isocitrate dehydrogenase (NADP+) (EC 1.1.1.42): Escherichia coli icd (P08200)
   activators (+): Fumarate; Mg2+; Mn2+
   inhibitors (-): 2-Oxoglutarate; AMP; ATP; Adenosine 2'-phosphate; Ba2+; Be2+; Ca2+; Cd2+; Co2+; Cu2+; Hg2+; Ni2+; Oxaloacetate; Strontium; Zn2+
   cofactors: Ammonium sulfate; Cd2+; Co2+; Mg2+; Mn2+
14. L-Malate <-> H2O + Fumarate
   fumarate hydratase (EC 4.2.1.2): Arabidopsis thaliana FUM1 (P93033), FUM2 (Q9FI53); Corynebacterium glutamicum fumC (Q8NRN8); Escherichia coli fumC (P05042), fumA (P0AC33), fumB (P14407), fumC (Q8FHA7), fumC (Q8X769); Helicobacter pylori; Homo sapiens FH (P07954); Mycobacterium bovis; Mycobacterium smegmatis; Mycobacterium tuberculosis fumC (P9WN93); Penicillium chrysogenum; Pisum sativum; Rattus norvegicus Fh (P14408); Saccharomyces cerevisiae FUM1 (P08417); Sus scrofa FH (P10173); Thermus thermophilus
   activators (+): Asparagine; Glucose 6-phosphate; Glutamine; Oxaloacetate; Pyruvate
   inhibitors (-): 2-Oxoglutarate; ADP; ATP; Acetyl-CoA; Citrate; Coenzyme A; D-Malate; D-Tartrate; GDP; GTP; Glucose 6-phosphate; Oxaloacetate; Phosphate; Phosphoenolpyruvate; Pyromellitate; Pyruvate; S-2,3-dicarboxyaziridine; Succinate; meso-Tartrate
   cofactors: [4Fe-4S] cluster
15. L-Malate <-> CO2 + L-Lactate
   Oxidoreductases (EC 1): Lactobacillus plantarum
   malolactic enzyme (EC 4.1.1.101): Oenococcus oeni mleA (Q48796)
   inhibitors (-): Citrate; D-Tartrate; Ethanol; Succinate
   cofactors: Mn2+; NAD+
16. Coenzyme A + L-Malate <-> H2O + Acetyl-CoA + Glyoxylate
   malate synthase (EC 2.3.3.9): Fomitopsis palustris; Helicobacter pylori
17. NADP+ + L-Malate <-> H+ + NADPH + Oxaloacetate
   malate dehydrogenase (NADP+) (EC 1.1.1.82): Glycine max P07591, P09856; Methanocaldococcus jannaschii comC (Q58820), mdh (Q60176); Methanothermus fervidus mdh (P16142); Pisum sativum P21528; Sorghum bicolor; Spinacia oleracea P07591, P09856, MDH (P52426); Zea mays P15719
   malate dehydrogenase [NAD(P)+] (EC 1.1.1.299): Methanothermobacter thermautotrophicus mdh (D9PVI7)
   malate dehydrogenase (EC 1.1.1.37): Corynebacterium glutamicum mdh (Q8NN33); Thermus thermophilus
   activators (+): Reduced thioredoxin
18. FAD + L-Malate <-> Oxaloacetate + FADH2
19. NAD+ + L-Malate <-> Pyruvate + NADH + H+ + CO2
   malate dehydrogenase (oxaloacetate-decarboxylating) (EC 1.1.1.38): Ascaris suum P27443; Escherichia coli maeA (P26616); Homo sapiens ME2 (P23368)
   malate dehydrogenase (decarboxylating) (EC 1.1.1.39): Ascaris suum; Homo sapiens ME2 (P23368); Lactobacillus plantarum; Lipomyces starkeyi; Pisum sativum; Solanum tuberosum P37221, P37225; Zea mays
   malate dehydrogenase (oxaloacetate-decarboxylating) (NADP+) (EC 1.1.1.40): Arabidopsis thaliana NADP-ME1 (O82191), NADP-ME4 (Q9CA83), NADP-ME2 (Q9LYG3), NADP-ME3 (Q9XGZ0); Homo sapiens ME1 (P48163), ME3 (Q16798); Sulfolobus solfataricus; Zea mays MOD1 (P16243)
   activators (+): Coenzyme A; Fumarate; Mg2+; Mn2+
   inhibitors (-): ATP
   cofactors: Mg2+; Mn2+; MnCl2
20. O2 + L-Malate <-> H2O2 + Oxaloacetate
21. CO2 + Acetyl-CoA + Reduced ferredoxin <-> Pyruvate + Coenzyme A + Oxidized ferredoxin
   pyruvate synthase (EC 1.2.7.1): Acetogenium kivui A0A097APA2
   cofactors: Thiamine diphosphate
22. L-Lactate + Acceptor <-> Pyruvate + Reduced acceptor
   (S)-2-hydroxy-acid oxidase (EC 1.1.3.15): Homo sapiens
   Acting on the CH-OH group of donors (EC 1.1): Lactobacillus brevis; Lactobacillus plantarum; Leuconostoc mesenteroides
23. D-Lactate + Acceptor <-> Pyruvate + Reduced acceptor
   Acting on the CH-OH group of donors (EC 1.1): Lactobacillus brevis; Lactobacillus plantarum; Leuconostoc mesenteroides
24. H2O + Acetaldehyde + Acceptor <-> Acetate + Reduced acceptor
25. Pyruvate + dGTP <-> Phosphoenolpyruvate + dGDP
   pyruvate kinase (EC 2.7.1.40): Oryctolagus cuniculus PKM (P11974)
   cofactors: Mg2+
26. Phosphoenolpyruvate + Isoguanosine 5'-diphosphate <-> Pyruvate + Isoguanosine 5'-triphosphate
   pyruvate kinase (EC 2.7.1.40): Oryctolagus cuniculus PKM (P11974)
27. Coenzyme A + Homocitrate <-> H2O + Acetyl-CoA + 2-Oxoglutarate
   homocitrate synthase (EC 2.3.3.14): Azotobacter vinelandii nifV (P05342); Saccharomyces cerevisiae LYS20 (P48570), LYS21 (Q12122); Thermus thermophilus lys20 (O87198)
   inhibitors (-): Citrate; Lysine; desulfo-CoA
28. Phosphoenolpyruvate + Adenosine-1-oxide 5'-diphosphate <-> Pyruvate + Adenosine-1-oxide 5'-triphosphate
   pyruvate kinase (EC 2.7.1.40): Oryctolagus cuniculus PKM (P11974); Rattus norvegicus Pkm (P11980), Pklr (P12928)
29. Pyruvate + NTP <-> Phosphoenolpyruvate + NDP
30. NAD+ + Dihydrolipoamide <-> NADH + H+ + Lipoamide
   dihydrolipoyl dehydrogenase (EC 1.8.1.4): Enterococcus faecalis lpdA (Q835M1); Escherichia coli lpdA (P0A9P0); Halobacterium volcanii lpdA (Q04829); Homo sapiens DLD (P09622); Pelobacter carbinolicus acoL (Q3A7N7); Pisum sativum LPD (P31023); Rattus norvegicus Dld (Q6P6R2)
   leghemoglobin reductase (EC 1.6.2.6): Glycine max O81413
   cofactors: K+
31. H2O + Methylglyoxal + thio-NAD+ <-> Pyruvate + H+ + thio-NADH
   2-oxoaldehyde dehydrogenase (NAD+) (EC 1.2.1.23): Ovis aries
32. NAD+ + Ethanol <-> NADH + H+ + Acetaldehyde
   alcohol dehydrogenase (EC 1.1.1.1): Acetobacter pasteurianus; Coturnix coturnix japonica ADH1 (P19631); Cupriavidus necator; Danio rerio adh8a (Q6P0S5); Desulfovibrio gigas Q9R593; Drosophila lebanonensis Adh (P10807); Drosophila melanogaster Adh (P00334); Equus caballus P00327, P00328; Homo sapiens ADH1B (P00325), ADH1C (P00326), ADH1A (P07327), ADH4 (P08319), ADH5 (P11766); Kluyveromyces lactis ADH3 (P49384); Lactococcus lactis subsp. cremoris; Lactococcus lactis subsp. lactis; Macaca mulatta ADH1A (P28469); Mesocricetus auratus; Moraxella sp. P81786; Mus musculus Adh1 (P00329), Adh4 (Q9QYY9); Phaseolus vulgaris; Rattus norvegicus Adh5 (P12711); Saccharomyces cerevisiae ADH1 (P00330), ADH4 (P10127), ADH5 (P38113); Saimiri sciureus; Struthio camelus ADH4 (P80468); Sulfolobus solfataricus adh (P39462); Zea mays
   carbonyl reductase (NADPH) (EC 1.1.1.184): Cavia porcellus
   S-(hydroxymethyl)glutathione dehydrogenase (EC 1.1.1.284): Homo sapiens ADH5 (P11766)
   methanol dehydrogenase (EC 1.1.1.244): Bacillus methanolicus mdh (P31005), act (Q8KP10)
   activators (+): Mg2+; Octanoate
   inhibitors (-): 1,10-Phenanthroline; 2-Chloroethanol; 3-Acetylpyridine-adenine dinucleotide; 5alpha-Androstane-17beta-ol-3-one; ADP; ADPribose; AMP; ATP; Biochanin; Daidzein; Fomepizole; Genistein; Isobutyramide; Octanoate; Pyrazole; Testosterone; Tetramethylen sulfoxide; Tetramethylene sulfoxid; Trifluoroethanol; o-Phenantroline
   cofactors: Mg2+; Zn2+
33. Ethanol + NADP+ <-> H+ + NADPH + Acetaldehyde
   alcohol dehydrogenase (NADP+) (EC 1.1.1.2): Rana perezi ADH8 (O57380); Saccharomyces cerevisiae; Sus scrofa AKR1A1 (P50578)
   carbonyl reductase (NADPH) (EC 1.1.1.184): Cavia porcellus
   alcohol dehydrogenase (EC 1.1.1.1): Cupriavidus necator; Kluyveromyces lactis ADH3 (P49384); Pyrococcus furiosus adhA (O73949)
34. H2O + Acetaldehyde + PQQ <-> Acetate + PQQH2
   With other acceptors (EC 1.1.99): Methylobacterium extorquens exaF (C5AXV8)
   alcohol dehydrogenase (cytochrome c) (EC 1.1.2.8): Pseudomonas putida pedH (Q88JH0), pedE (Q88JH5)
   cofactors: Ca2+; La3+; Pr3+
35. Phosphoenolpyruvate + 1,N6-Ethenoadenosine 5'-diphosphate <-> Pyruvate + 1,N6-Ethenoadenosine 5'-triphosphate
   pyruvate kinase (EC 2.7.1.40): Oryctolagus cuniculus PKM (P11974)
36. Glycerone phosphate <-> Phosphate + Methylglyoxal
   methylglyoxal synthase (EC 4.2.3.3): Escherichia coli mgsA (P0A731)
   activators (+): 2-Phosphoglycolate
   inhibitors (-): 2-Phosphoglycolate; Diphosphate; Phosphoglycolohydroxamate
37. H2O + Methylglyoxal + 3-Acetylpyridine-adenine dinucleotide <-> Pyruvate + H+ + Reduced 3-acetylpyridine-adenine dinucleotide
   2-oxoaldehyde dehydrogenase (NAD+) (EC 1.2.1.23): Ovis aries
38. ATP + Hydrogencarbonate + Holo-[carboxylase] <-> ADP + Phosphate + Carboxybiotin-carboxyl-carrier protein
   biotin carboxylase (EC 6.3.4.14): Escherichia coli accC (P24182)
   pyruvate carboxylase (EC 6.4.1.1): Bacillus thermodenitrificans pycA (Q05FZ3)
   inhibitors (-): N-Ethylmaleimide
   cofactors: Biotin; Mg2+
39. ATP + Acetyl-CoA + Hydrogencarbonate <-> ADP + Phosphate + Malonyl-CoA
   acetyl-CoA carboxylase (EC 6.4.1.2): Alopecurus myosuroides; Elaeis guineensis; Escherichia coli accD (P0A9Q5), accA (P0ABD5), accB (P0ABD8), accC (P24182); Festuca rubra; Gallus gallus ACAC (P11029); Homo sapiens ACACB (O00763), ACACA (Q13085); Rattus norvegicus Acacb (Q1HEC0); Zea mays
   biotin carboxylase (EC 2.1.3.15 6.3.4.14): Mycobacterium tuberculosis accD4 (O53578), accE5 (P96886), accA3 (P96890), accD5 (P9WQH7)
   activators (+): Citrate
   inhibitors (-): Fluazifop; Moiramide B; Palmitoyl-CoA; Quizalofop
   cofactors: Biotin; Mg2+
40. Pyruvate + ATP + Hydrogencarbonate <-> ADP + Phosphate + Oxaloacetate
   pyruvate carboxylase (EC 6.4.1.1): Bacillus thermodenitrificans pycA (Q05FZ3); Homo sapiens PC (P11498); Mustela vison; Saccharomyces cerevisiae PYC1 (P11154)
   activators (+): Acetyl-CoA; K+
   cofactors: Mg2+
41. D-Lactate + 2 Ferricytochrome c-553 <-> Pyruvate + 2 Ferrocytochrome c-553
42. ITP + Oxaloacetate <-> Phosphoenolpyruvate + CO2 + IDP
   phosphoenolpyruvate carboxykinase (GTP) (EC 4.1.1.32): Ascaris suum PEPCK (Q05893); Cavia porcellus; Gallus gallus PCK1 (P05153), PCK2 (P21642); Mus musculus Pck1 (Q9Z2V4); Mycobacterium smegmatis pckG (Q9AGJ6); Ovis aries; Rana catesbeiana; Rattus norvegicus Pck1 (P07379); Sus scrofa
   phosphoenolpyruvate carboxykinase (ATP) (EC 4.1.1.49): Saccharomyces cerevisiae
   activators (+): 1,4-Dithiothreitol; Cd2+; Co2+; Fe2+; Mg2+; Mn2+; Zn2+
   inhibitors (-): (E)-Phosphoenol-2-ketobutyrate; (Z)-3-Bromo-phosphoenolpyruvate; (Z)-Phosphoenol-2-ketobutyrate; 2-Oxoglutarate; 2-Phosphoglycolate; D-Phospholactate; L-Phospholactate; Oxalate; alpha-(Dihydroxyphosphinylmethyl)acrylate
   cofactors: Co2+; Mg2+; Mn2+
43. Pyruvate + ITP <-> Phosphoenolpyruvate + IDP
   pyruvate kinase (EC 2.7.1.40): Brassica napus; Chlamydia trachomatis pyk (B0B7Q0); Corynebacterium glutamicum pyk (Q46078); Escherichia coli pykF (P0AD61); Oryctolagus cuniculus PKM (P11974); Streptococcus mutans; Streptococcus sanguis; Synechococcus elongatus
   activators (+): Fructose 1,6-bisphosphate; Glucose 6-phosphate
   cofactors: K+; Mg2+
44. Succinate + Ubiquinone <-> Fumarate + Ubiquinol
   succinate dehydrogenase (ubiquinone) (EC 1.3.5.1): Escherichia coli Q1REK2
   inhibitors (-): Malonate; Oxaloacetate
45. H2O + 4-Nitrophenyl phosphate <-> Phosphate + p-Nitrophenol
   phosphoinositide 5-phosphatase (EC 3.1.3.36): Schizosaccharomyces pombe syj1 (O43001)
   [pyruvate dehydrogenase (acetyl-transferring)]-phosphatase (EC 3.1.3.43): Rattus norvegicus Pdp1 (O88483)
   acid phosphatase (EC 3.1.3.2): Escherichia coli aphA (P0AE22); Glycine max PAP (Q09131); Homo sapiens ACP5 (P13686), ACP3 (P15309); Ipomoea batatas PAP1 (Q9SE00); Lupinus luteus; Musa acuminata; Phaseolus vulgaris P80366; Salmonella typhimurium aphA (Q540U1); Solanum lycopersicum P83379, P83380
   alkaline phosphatase (EC 3.1.3.1): Bos taurus ALPI (P19111); Escherichia coli phoA (P00634); Homo sapiens ALPL (P05186), ALPI (P09923)
   inositol-phosphate phosphatase (EC 3.1.3.25): Bos taurus IMPA1 (P20456); Homo sapiens IMPA1 (P29218)
   protein-tyrosine-phosphatase (EC 3.1.3.48): Arabidopsis thaliana CDC25 (Q8GY31); Bacillus subtilis ywqE (P96717); Bos taurus ACP1 (P11064); Homo sapiens PTPN2 (P17706), PTPN1 (P18031), DUSP1 (P28562), PTPN11 (Q06124), DUSP23 (Q9BVJ7), DUSP15 (Q9H1R2), DUSP22 (Q9NRW4); Mus musculus Eya3 (P97480), Eya1 (P97767); Rattus norvegicus; Saccharomyces cerevisiae CDC14 (Q00684); Staphylococcus aureus arsC (P0A006); Vaccinia virus OPG106 (P07239); Variola virus H1L (P0DOQ6); Yersinia enterocolitica yopH (P15273)
   sugar-phosphatase (EC 3.1.3.23): Lactococcus lactis subsp. lactis
   phospholipase D (EC 3.1.4.4): Streptomyces chromofuscus pld (Q8KRU5)
   4-nitrophenylphosphatase (EC 3.1.3.41): Oryza sativa ACR2.2 (Q10SX6), ACR2.1 (Q336V5); Rattus norvegicus
   Phosphoric monoester hydrolases (EC 3.1.3): Arabidopsis thaliana PTEN2A (Q9LT75); Bombyx mori EPP (Q7YTB0); Escherichia coli cca (P06961); Homo sapiens PTPN7 (P35236), PPM1A (P35813), PTPRR (Q15256), PTPRO (Q16827), DUSP13A (Q6B8I1), DUSP10 (Q9Y6W6); Mus musculus Mdp1 (Q9D967)
   enzyme (EC ): Methanocaldococcus jannaschii patS (Q58378)
   phosphoprotein phosphatase (EC 3.1.3.16): Escherichia coli pphC (P76395); Homo sapiens PHLPP1 (O60346), CTDNEP1 (O95476), PHLPP2 (Q6ZVD8); Rattus norvegicus; Saccharomyces cerevisiae PTC7 (P38797); Streptococcus pyogenes pppL (Q99YM9)
   N-acylneuraminate-9-phosphatase (EC 3.1.3.29): Rattus norvegicus Nanp (Q5M969)
   5'-nucleotidase (EC 3.1.3.5): Escherichia coli ushA (P07024)
   nucleotidase (EC 3.1.3.31): Rattus norvegicus
   lipid-phosphate phosphatase (EC 3.1.3.76): Homo sapiens EPHX2 (P34913); Rattus norvegicus Ephx2 (P80299)
   acylphosphatase (EC 3.6.1.7): Homo sapiens ACYP1 (P07311)
   phosphoglycolate phosphatase (EC 3.1.3.18): Thermoplasma acidophilum Ta0175 (Q9HLQ2)
   5'-deoxynucleotidase (EC 3.1.3.89): Escherichia coli yfbR (P76491); Saccharomyces cerevisiae YGK1 (P53144)
   beta-phosphoglucomutase (EC 5.4.2.6): Lactococcus lactis subsp. lactis
   (EC -): Bacteroides thetaiotaomicron
   activators (+): Co2+; CoCl2; HPr S46A; HPr S46D; Mg2+; Mn2+; Ni2+
   inhibitors (-): 1,10-Phenanthroline; 15-Hydroxykaur-9(11),16-dien-19-oic acid; 2-(Oxalylamino)-4,5,6,7-tetrahydro-thieno[2,3-C]pyridine-3-carboxylic acid; 2-(Oxalylamino)-benzoic acid; 3-(Oxalylamino)-naphthalene-2-carboxylic acid; 3alpha-Cinnamoyloxypterokaurene L3; 4-(Aminosulfonyl)-7-fluoro-2,1,3-benzoaxadiazole; 6-(Oxalylamino)-1H-indole-7-carboxylic acid; 7-(2-((1H-Imidazol-2-yl)thio)ethoxy)-2-phenyl-4H-chromen-4-one; 7-(2-(1H-1,2,4-Triazol-1-yl)ethoxy)-2-phenyl-4H-chromen-4-one; 7-(2-(2-Methyl-5-nitro-1H-imidazol-1-yl)ethoxy)-2-phenyl-4H-chromen-4-one; 7-(2-(4-Nitro-1H-imidazol-1-yl)ethoxy)-2-phenyl-4H-chromen-4-one; 7-(2-(5-Methyl-1H-tetrazol-1-yl)ethoxy)-2-phenyl-4H-chromen-4-one; 7-(3-(4-Nitro-1H-imidazol-1-yl)propoxy)-2-phenyl-4H-chromen-4-one; 7-(4-((1H-Imidazol-2-yl)thio)butoxy)-2-phenyl-4H-chromen-4-one; 7-(4-(1H-1,2,4-Triazol-1-yl)butoxy)-2-phenyl-4H-chromen-4-one; 7-(4-(2-Methyl-5-nitro-1H-imidazol-1-yl)butoxy)-2-phenyl-4H-chromen-4-one; 7-(4-(5-Methyl-1H-tetrazol-1-yl)butoxy)-2-phenyl-4H-chromen-4-one; AMP; Abietate; Arsenate; Bismuth3+; Ca2+; Concanavalin A; Continentalic acid; Cu2+; Dehydroabietic acid; Dihydroabietic acid; Dipicolinic acid; Ent-3beta-Angeloyloxykaur-16-en-19-oic acid; Ent-3beta-Tigloyloxykaur-16-en-19-oic acid; Ethylenediaminetetraacetic acid; Isopimaric acid; L-Cysteine; L-Homoarginine; L-Leucine; L-Phenylalanine; L-Tartrate; Li+; Molybdate; Ni2+; Oleanolic acid; Phosphate; Tetrachyrin; Tetranitromethan; Thiophosphate; Vanadate; Zn2+; ortho-Vanadate
   cofactors: Ca2+; Co2+; Fe3+; Mg2+; Mn2+; Ni2+; Zn2+
46. Acetyl-CoA + Propanoate <-> Acetate + Propanoyl-CoA
   glutaconate CoA-transferase (EC 2.8.3.12): Acidaminococcus fermentans gctA (Q59111), gctB (Q59112)
   succinyl-CoA:acetate CoA-transferase (EC 2.8.3.18): Acetobacter aceti
47. Pyruvate + dATP <-> Phosphoenolpyruvate + dADP
   pyruvate kinase (EC 2.7.1.40): Oryctolagus cuniculus PKM (P11974)
   cofactors: Mg2+
48. NADP+ + 1,2-Propanediol <-> H+ + NADPH + Lactaldehyde
   alcohol dehydrogenase (EC 1.1.1.1): Pyrococcus furiosus adhA (O73949)
   lactaldehyde reductase (NADPH) (EC 1.1.1.55): Sus scrofa
   inhibitors (-): N-Ethylmaleimide
49. NAD+ + 1,2-Propanediol <-> NADH + H+ + L-Lactaldehyde
50. NADP+ + Glycolate <-> H+ + NADPH + Glyoxylate
   glyoxylate reductase (NADP+) (EC 1.1.1.79): Arabidopsis thaliana GLYR2 (F4I907); Escherichia coli; Rattus norvegicus Grhpr (B0BN46); Saccharomyces cerevisiae; Spinacia oleracea; Zea mays
   glyoxylate reductase (EC 1.1.1.26): Zea mays
   inhibitors (-): Sulfate
51. Coenzyme A + (R)-2-Ethylmalate <-> H2O + Acetyl-CoA + 2-Oxobutyrate
   2-isopropylmalate synthase (EC 2.3.3.13): Mycobacterium tuberculosis leuA (P9WQB3)
52. Acetate + Succinyl-CoA <-> Acetyl-CoA + Succinate
   succinyl-CoA:acetate CoA-transferase (EC 2.8.3.18): Acetobacter aceti B3EY95
53. Phosphoenolpyruvate + 8-Bromoadenosine 5'-diphosphate <-> Pyruvate + 8-Bromoadenosine 5'-triphosphate
   pyruvate kinase (EC 2.7.1.40): Oryctolagus cuniculus PKM (P11974)
54. Coenzyme A + 2-Isopropylmalate <-> H2O + Acetyl-CoA + alpha-Ketovaline
   2-isopropylmalate synthase (EC 2.3.3.13): Mycobacterium tuberculosis leuA (P9WQB3)
   activators (+): Ca2+; Co2+; K+; Li+; Mg2+; Mn2+; NH4+; Na+; Rb+
   inhibitors (-): (S)-2-Hydroxyisovalerate; Zn2+; dethio-CoA
55. H2O + [Pyruvate dehydrogenase (lipoamide)] phosphate <-> Phosphate + [Pyruvate dehydrogenase (lipoamide)]
   [pyruvate dehydrogenase (acetyl-transferring)]-phosphatase (EC 3.1.3.43): Rattus norvegicus Pdp1 (O88483)
56. L-Citramalyl-CoA <-> Pyruvate + Acetyl-CoA
   malyl-CoA lyase (EC 4.1.3.24): Haloarcula marismortui aceB (Q5V0X0), citE1 (Q5V463)
   cofactors: Mg2+
57. H2O + S-Lactoylglutathione <-> Reduced glutathione + Lactate
   S-formylglutathione hydrolase (EC 3.1.2.12): Escherichia coli yeiG (P33018), frmB (P51025)
   hydroxyacylglutathione hydrolase (EC 3.1.2.6): Rattus norvegicus; Saccharomyces cerevisiae GLO2 (Q05584), GLO4 (Q12320); Salmonella typhimurium
58. NAD+ + D-Lactate <-> Pyruvate + NADH + H+
   With NAD(+) or NADP(+) as acceptor (EC 1.1.1): Enterococcus faecium vanH (Q05709); Lactobacillus delbrueckii subsp. bulgaricus hdhA (Q48534)
   D-lactate dehydrogenase (EC 1.1.1.28): Lactobacillus brevis; Lactobacillus delbrueckii subsp. bulgaricus ldhA (P26297); Lactobacillus helveticus P30901; Lactobacillus leichmannii; Lactobacillus pentosus P26298; Lactobacillus plantarum ldhD (Q88VJ2); Leuconostoc mesenteroides; Oenococcus oeni; Pediococcus damnosus; Pediococcus pentosaceus
   L-lactate dehydrogenase (EC 1.1.1.27): Lactococcus lactis subsp. lactis; Streptococcus mutans ldh (P26283)
   activators (+): Fructose 1,6-bisphosphate
   inhibitors (-): ADP; ATP; Cupric sulfate; GTP; Iodoacetic acid; L-Lactate; Mercuric chloride; Oxamate; p-Hydroxymercuribenzoate